Ajay_Bhalla_2004_Feedback_Tuning (BioModels MODEL9089914876) (part 2 of 4)

Publication: PMID 15548210

31. Gq_slash_Activate_minus_Gq: Gq_slash_Rec_minus_Glu_minus_Gq [geometry] <=> G_star_GTP [geometry] + BetaGamma [geometry] + Gq_slash_Rec_minus_Glu [geometry]
   rate = kf * Gq_slash_Rec_minus_Glu_minus_Gq - kb * G_star_GTP * BetaGamma * Gq_slash_Rec_minus_Glu
   with kf = 1.5e-17 litre second^-1, kb = 0 litre^3 10^-6 mole^-2 second^-1
   This is the kcat==k3 stage of the Rec-Glu ezymatic activation of Gq. From Berstein et al actiation is at .35 - 0.7/min From Fay et al Biochem 30 5066-5075 1991 kf = .01/sec From Nakamura et al J physiol Lond 474:1 35-41 1994 see time courses. Also (Berstein) 15-40% of gprot is in GTP-bound form on stim.
32. Gq_slash_Rec_minus_bind_minus_Gq: Gq_slash_G_minus_GDP [geometry] + Gq_slash_mGluR [geometry] <=> Gq_slash_Rec_minus_Gq [geometry]
   rate = kf * Gq_slash_G_minus_GDP * Gq_slash_mGluR - kb * Gq_slash_Rec_minus_Gq
   with kf = 9.00005e-16 litre^2 10^-6 mole^-1 second^-1, kb = 1.5e-15 litre second^-1
   Lets try out the same kinetics as the Rec-Glu-bind-Gq This is much too forward. We know that the steady-state amount of Rec-Gq should be 40% of the total amount of receptor. This is for a different receptor, still we can try to match the value. kf = 1e-6 and kb = 1 give 0.333:0.8 which is pretty close.
33. Gq_slash_Antag_minus_bind_minus_Rec_minus_Gq: Gq_slash_Rec_minus_Gq [geometry] + Gq_slash_mGluRAntag [geometry] <=> Gq_slash_Blocked_minus_rec_minus_Gq [geometry]
   rate = kf * Gq_slash_Rec_minus_Gq * Gq_slash_mGluRAntag - kb * Gq_slash_Blocked_minus_rec_minus_Gq
   with kf = 9.00005e-14 litre^2 10^-6 mole^-1 second^-1, kb = 1.5e-17 litre second^-1
   The rate consts give a total binding affinity of only
34. Ras_minus_act_minus_craf: MAPK_slash_craf_minus_1_star_ [geometry] + Ras_slash_GTP_minus_Ras [geometry] <=> MAPK_slash_Raf_star__minus_GTP_minus_Ras [geometry]
   rate = kf * MAPK_slash_craf_minus_1_star_ * Ras_slash_GTP_minus_Ras - kb * MAPK_slash_Raf_star__minus_GTP_minus_Ras
   with kf = 1.49999e-14 litre^2 10^-6 mole^-1 second^-1, kb = 7.5e-16 litre second^-1
   Assume the binding is fast and limited only by the amount of Ras* available. So kf=kb/[craf-1] If kb is 1/sec, then kf = 1/0.2 uM = 1/(0.2 * 6e5) = 8.3e-6 Later: Raise it by 10 X to 4e-5 From Hallberg et al JBC 269:6 3913-3916 1994, 3% of cellular Raf is complexed with Ras. So we raise kb 4x to 4 This step needed to memb-anchor and activate Raf: Leevers et al Nature 369 411-414 May 16, 2003 Changed Ras and Raf to synaptic levels, an increase of about 2x for each. To maintain the percentage of complexed Raf, reduced the kf by 2.4 fold to 10.
35. Ras_slash_bg_minus_act_minus_GEF: BetaGamma [geometry] + Ras_slash_inact_minus_GEF [geometry] <=> Ras_slash_GEF_minus_Gprot_minus_bg [geometry]
   rate = kf * BetaGamma * Ras_slash_inact_minus_GEF - kb * Ras_slash_GEF_minus_Gprot_minus_bg
   with kf = 9.00004e-15 litre^2 10^-6 mole^-1 second^-1, kb = 1.5e-15 litre second^-1
   SoS/GEF is present at 50 nM ie 3e4/cell. BetaGamma maxes out at 9e4. Assume we have 1/3 of the GEF active when the BetaGamma is 1.5e4. so 1e4 * kb = 2e4 * 1.5e4 * kf, so kf/kb = 3e-5. The rate of this equil should be reasonably fast, say 1/sec
36. Ras_slash_dephosph_minus_GEF: Ras_slash_GEF_star_ [geometry] <=> Ras_slash_inact_minus_GEF [geometry]
   rate = kf * Ras_slash_GEF_star_ - kb * Ras_slash_inact_minus_GEF
   with kf = 1.5e-15 litre second^-1, kb = 0 litre second^-1
37. Ras_slash_Ras_minus_intrinsic_minus_GTPase: Ras_slash_GTP_minus_Ras [geometry] <=> Ras_slash_GDP_minus_Ras [geometry]
   rate = kf * Ras_slash_GTP_minus_Ras - kb * Ras_slash_GDP_minus_Ras
   with kf = 1.5e-19 litre second^-1, kb = 0 litre second^-1
   This is extremely slow (1e-4), but it is significant as so little GAP actually gets complexed with it that the total GTP turnover rises only by 2-3 X (see Gibbs et al, JBC 265(33) 20437-20422) and Eccleston et al JBC 268(36) 27012-27019 kf = 1e-4
38. Ras_slash_dephosph_minus_GAP: Ras_slash_GAP_star_ [geometry] <=> Ras_slash_GAP [geometry]
   rate = kf * Ras_slash_GAP_star_ - kb * Ras_slash_GAP
   with kf = 1.5e-16 litre second^-1, kb = 0 litre second^-1
   Assume a reasonably good rate for dephosphorylating it, 1/sec
39. Ras_slash_CaM_minus_bind_minus_GEF: Ras_slash_inact_minus_GEF [geometry] + CaM_minus_Ca4 [geometry] <=> Ras_slash_CaM_minus_GEF [geometry]
   rate = kf * Ras_slash_inact_minus_GEF * CaM_minus_Ca4 - kb * Ras_slash_CaM_minus_GEF
   with kf = 9.00005e-14 litre^2 10^-6 mole^-1 second^-1, kb = 1.5e-15 litre second^-1
   We have no numbers for this. It is probably between the two extremes represented by the CaMKII phosph states, and I have used guesses based on this. kf=1e-4 kb=1 The reaction is based on Farnsworth et al Nature 376 524-527 1995
40. Ras_slash_dephosph_minus_inact_minus_GEF_star_: Ras_slash_inact_minus_GEF_star_ [geometry] <=> Ras_slash_inact_minus_GEF [geometry]
   rate = kf * Ras_slash_inact_minus_GEF_star_ - kb * Ras_slash_inact_minus_GEF
   with kf = 1.5e-15 litre second^-1, kb = 0 litre second^-1
41. EGFR_slash_act_EGFR: EGFR_slash_EGFR [geometry] + EGFR_slash_EGF [geometry] <=> EGFR_slash_L_dot_EGFR [geometry]
   rate = kf * EGFR_slash_EGFR * EGFR_slash_EGF - kb * EGFR_slash_L_dot_EGFR
   with kf = 6.30004e-15 litre^2 10^-6 mole^-1 second^-1, kb = 3.75e-16 litre second^-1
   Affinity of EGFR for EGF is complex: depends on [EGFR]. We\'ll assume fixed [EGFR] and use exptal affinity ~20 nM (see Sherrill and Kyte Biochem 1996 35 5705-5718, Berkers et al JBC 266:2 922-927 1991, Sorokin et al JBC 269:13 9752-9759 1994). Tau =~2 min (Davis et al JBC 263:11 5373-5379 1988) or Berkers Kass = 6.2e5/M/sec, Kdiss=3.5e-4/sec. Sherrill and Kyte have Hill Coeff=1.7
42. EGFR_slash_dephosph_Shc: EGFR_slash_SHC_star_ [geometry] <=> EGFR_slash_SHC [geometry]
   rate = kf * EGFR_slash_SHC_star_ - kb * EGFR_slash_SHC
   with kf = 2.50005e-18 litre second^-1, kb = 0 litre second^-1
   Time course of decline of phosph is 20 min. Part of this is the turnoff time of the EGFR itself. Lets assume a tau of 10 min for this dephosph. It may be wildly off.
43. EGFR_slash_Internalize: EGFR_slash_L_dot_EGFR [geometry] <=> EGFR_slash_Internal_L_dot_EGFR [geometry]
   rate = kf * EGFR_slash_L_dot_EGFR - kb * EGFR_slash_Internal_L_dot_EGFR
   with kf = 3e-18 litre second^-1, kb = 4.95e-19 litre second^-1
   See Helin and Beguinot JBC 266:13 1991 pg 8363-8368. In Fig 3 they have internalization tau about 10 min, equil at about 20% EGF available. So kf = 4x kb, and 1/(kf + kb) = 600 sec so kb = 1/3K = 3.3e-4, and kf = 1.33e-3. This doesn\'t take into account the unbound receptor, so we need to push the kf up a bit, to 0.002
44. Sos_slash_Shc_bind_Sos_dot_Grb2: Sos_slash_Sos_dot_Grb2 [geometry] + EGFR_slash_SHC_star_ [geometry] <=> Shc_star__dot_Sos_dot_Grb2 [geometry]
   rate = kf * Sos_slash_Sos_dot_Grb2 * EGFR_slash_SHC_star_ - kb * Shc_star__dot_Sos_dot_Grb2
   with kf = 7.49965e-16 litre^2 10^-6 mole^-1 second^-1, kb = 1.5e-16 litre second^-1
   Sasaoka et al JBC 269:51 pp 32621 1994, table on pg 32623 indicates that this pathway accounts for about 50% of the GEF activation. (88% - 39%). Error is large, about 20%. Fig 1 is most useful in constraining rates. Chook et al JBC 271:48 pp 30472, 1996 say that the Kd is 0.2 uM for Shc binding to EGFR. The Kd for Grb direct binding is 0.7, so we\'ll ignore it.
45. Sos_slash_Grb2_bind_Sos_star_: Sos_slash_Sos_star_ [geometry] + Sos_slash_Grb2 [geometry] <=> Sos_slash_Sos_star__dot_Grb2 [geometry]
   rate = kf * Sos_slash_Sos_star_ * Sos_slash_Grb2 - kb * Sos_slash_Sos_star__dot_Grb2
   with kf = 3.75003e-17 litre^2 10^-6 mole^-1 second^-1, kb = 2.52e-17 litre second^-1
   Same rates as Grb2_bind_Sos: Porfiri and McCormick JBC 271:10 pp 5871 1996 show that the binding is not affected by the phosph.
46. Sos_slash_dephosph_Sos: Sos_slash_Sos_star_ [geometry] <=> Sos_slash_Sos [geometry]
   rate = kf * Sos_slash_Sos_star_ - kb * Sos_slash_Sos
   with kf = 1.5e-18 litre second^-1, kb = 0 litre second^-1
   The only clue I have to these rates is from the time courses of the EGF activation, which is around 1 to 5 min. The dephosph would be expected to be of the same order, perhaps a bit longer. Lets use 0.002 which is about 8 min. Sep 17: The transient activation curve matches better with kf = 0.001
47. Sos_slash_Grb2_bind_Sos: Sos_slash_Grb2 [geometry] + Sos_slash_Sos [geometry] <=> Sos_slash_Sos_dot_Grb2 [geometry]
   rate = kf * Sos_slash_Grb2 * Sos_slash_Sos - kb * Sos_slash_Sos_dot_Grb2
   with kf = 3.75003e-17 litre^2 10^-6 mole^-1 second^-1, kb = 2.52e-17 litre second^-1
   As there are 2 SH3 domains, this reaction could be 2nd order. I have a Kd of 22 uM from peptide binding (Lemmon et al JBC 269:50 pg 31653). However, Chook et al JBC 271:48 pg30472 say it is 0.4uM with purified proteins, so we believe them. They say it is 1:1 binding.
48. PLC_g_slash_Ca_act_PLC_g: PLC_g_slash_PLC_g [geometry] + Ca [geometry] <=> PLC_g_slash_Ca_dot_PLC_g [geometry]
   rate = kf * PLC_g_slash_PLC_g * Ca - kb * PLC_g_slash_Ca_dot_PLC_g
   with kf = 2.7e-13 litre^2 10^-6 mole^-1 second^-1, kb = 1.5e-14 litre second^-1
   Nice curves from Homma et al JBC 263:14 6592-6598 1988 Fig 5c. The activity falls above 10 uM, but that is too high to reach physiologically anyway, so we\'ll ignore the higher pts and match the lower ones only. Half-max at 1 uM. But Wahl et al JBC 267:15 10447-10456 1992 have half-max at 56 nM which is what I\'ll use.
49. PLC_g_slash_Ca_act_PLC_g_star_: Ca [geometry] + PLC_g_slash_PLC_G_star_ [geometry] <=> PLC_g_slash_Ca_dot_PLC_g_star_ [geometry]
   rate = kf * Ca * PLC_g_slash_PLC_G_star_ - kb * PLC_g_slash_Ca_dot_PLC_g_star_
   with kf = 1.79996e-14 litre^2 10^-6 mole^-1 second^-1, kb = 1.5e-14 litre second^-1
   Again, we refer to Homma et al and Wahl et al, for preference using Wahl. Half-Max of the phosph form is at 316 nM. Use kb of 10 as this is likely to be pretty fast. Did some curve comparisons, and instead of 316 nM giving a kf of 5.27e-5, we will use 8e-5 for kf. 16 Sep 97. As we are now phosphorylating the Ca-bound form, equils have shifted. kf should now be 2e-5 to match the curves.
50. PLC_g_slash_dephosph_PLC_g: PLC_g_slash_Ca_dot_PLC_g_star_ [geometry] <=> PLC_g_slash_Ca_dot_PLC_g [geometry]
   rate = kf * PLC_g_slash_Ca_dot_PLC_g_star_ - kb * PLC_g_slash_Ca_dot_PLC_g
   with kf = 7.5e-17 litre second^-1, kb = 0 litre second^-1
51. CaMKII_slash_CaMKII_minus_bind_minus_CaM: CaM_minus_Ca4 [geometry] + CaMKII_slash_CaMKII [geometry] <=> CaMKII_slash_CaMKII_minus_CaM [geometry]
   rate = kf * CaM_minus_Ca4 * CaMKII_slash_CaMKII - kb * CaMKII_slash_CaMKII_minus_CaM
   with kf = 7.49993e-14 litre^2 10^-6 mole^-1 second^-1, kb = 7.5e-15 litre second^-1
   This is tricky. There is some cooperativity here arising from interactions between the subunits of the CAMKII holoenzyme. However, the stoichiometry is 1. Kb/Kf = 6e4 #/cell. Rate is fast (see Hanson et al Neuron 12 943-956 1994) so lets say kb = 10. This gives kf = 1.6667e-4 H&S AnnRev Biochem 92 give tau for dissoc as 0.2 sec at low Ca, 0.4 at high. Low Ca = 100 nM = physiol.
52. CaMKII_slash_CaMK_minus_thr286_minus_bind_minus_CaM: CaMKII_slash_CaMKII_minus_thr286 [geometry] + CaM_minus_Ca4 [geometry] <=> CaMKII_slash_CaMKII_minus_thr286_star__minus_CaM [geometry]
   rate = kf * CaMKII_slash_CaMKII_minus_thr286 * CaM_minus_Ca4 - kb * CaMKII_slash_CaMKII_minus_thr286_star__minus_CaM
   with kf = 1.50026e-12 litre^2 10^-6 mole^-1 second^-1, kb = 1.5e-16 litre second^-1
   Affinity is up 1000X. Time to release is about 20 sec, so the kb is OK at 0.1 This makes Kf around 1.6666e-3
53. CaMKII_slash_basal_minus_activity: CaMKII_slash_CaMKII [geometry] <=> CaMKII_slash_CaMKII_minus_thr286 [geometry]
   rate = kf * CaMKII_slash_CaMKII - kb * CaMKII_slash_CaMKII_minus_thr286
   with kf = 4.5e-18 litre second^-1, kb = 0 litre second^-1
   This reaction represents one of the big unknowns in CaMK-II biochemistry: what maintains the basal level of phosphorylation on thr 286 ? See Hanson and Schulman Ann Rev Biochem 1992 61:559-601, specially pg 580, for review. I have not been able to find any compelling mechanism in the literature, but fortunately the level of basal activity is well documented.
54. CaM_slash_CaM_minus_TR2_minus_bind_minus_Ca: CaM_slash_CaM [geometry] + 2 Ca [geometry] <=> CaM_minus_TR2_minus_Ca2 [geometry]
   rate = kf * CaM_slash_CaM * Ca^2 - kb * CaM_minus_TR2_minus_Ca2
   with kf = 1.08e-13 litre^3 10^-6 mole^-2 second^-1, kb = 1.08e-13 litre second^-1
   Lets use the fast rate consts here. Since the rates are so different, I am not sure whether the order is relevant. These correspond to the TR2C fragment. We use the Martin et al rates here, plus the Drabicowski binding consts. All are scaled by 3X to cell temp. kf = 2e-10 kb = 72 Stemmer & Klee: K1=.9, K2=1.1. Assume 1.0uM for both. kb/kf=3.6e11. If kb=72, kf = 2e-10 (Exactly the same !)....
55. CaM_slash_CaM_minus_TR2_minus_Ca2_minus_bind_minus_Ca: CaM_minus_TR2_minus_Ca2 [geometry] + Ca [geometry] <=> CaM_minus_Ca3 [geometry]
   rate = kf * CaM_minus_TR2_minus_Ca2 * Ca - kb * CaM_minus_Ca3
   with kf = 5.4e-15 litre^2 10^-6 mole^-1 second^-1, kb = 1.5e-14 litre second^-1
   K3 = 21.5, K4 = 2.8. Assuming that the K4 step happens first, we get kb/kf = 2.8 uM = 1.68e6 so kf =6e-6 assuming kb = 10
56. CaM_slash_CaM_minus_Ca3_minus_bind_minus_Ca: CaM_minus_Ca3 [geometry] + Ca [geometry] <=> CaM_minus_Ca4 [geometry]
   rate = kf * CaM_minus_Ca3 * Ca - kb * CaM_minus_Ca4
   with kf = 6.97504e-16 litre^2 10^-6 mole^-1 second^-1, kb = 1.5e-14 litre second^-1
   Use K3 = 21.5 uM here from Stemmer and Klee table 3. kb/kf =21.5 * 6e5 so kf = 7.75e-7, kb = 10
57. CaM_slash_neurogranin_minus_bind_minus_CaM: CaM_slash_neurogranin [geometry] + CaM_slash_CaM [geometry] <=> CaM_slash_neurogranin_minus_CaM [geometry]
   rate = kf * CaM_slash_neurogranin * CaM_slash_CaM - kb * CaM_slash_neurogranin_minus_CaM
   with kf = 4.49996e-16 litre^2 10^-6 mole^-1 second^-1, kb = 1.5e-15 litre second^-1
   Surprisingly, no direct info on rates from neurogranin at this time. These rates are based on GAP-43 binding studies. As GAP-43 and neurogranin share near identity in the CaM/PKC binding regions, and also similarity in phosph and dephosph rates, I am borrowing GAP-43 kinetic info. See Alexander et al JBC 262:13 6108-6113 1987
58. CaM_slash_dephosph_minus_neurogranin: CaM_slash_neurogranin_star_ [geometry] <=> CaM_slash_neurogranin [geometry]
   rate = kf * CaM_slash_neurogranin_star_ - kb * CaM_slash_neurogranin
   with kf = 7.5e-18 litre second^-1, kb = 0 litre second^-1
   This is put in to keep the basal levels of neurogranin* experimentally reasonable. From various papers, specially Ramakers et al JBC 270:23 1995 13892-13898, it looks like the basal level of phosph is between 20 and 40%. I est around 25 % The kf of 0.005 gives around this level at basal PKC activity levels of 0.1 uM active PKC.
59. PP1_slash_Inact_minus_PP1: PP1_slash_I1_star_ [geometry] + PP1_minus_active [geometry] <=> PP1_slash_PP1_minus_I1_star_ [geometry]
   rate = kf * PP1_slash_I1_star_ * PP1_minus_active - kb * PP1_slash_PP1_minus_I1_star_
   with kf = 7.49966e-13 litre^2 10^-6 mole^-1 second^-1, kb = 1.5e-16 litre second^-1
   K inhib = 1nM from Cohen Ann Rev Bioch 1989, 4 nM from Foukes et al Assume 2 nM. kf /kb = 8.333e-4
60. PP1_slash_dissoc_minus_PP1_minus_I1: PP1_slash_PP1_minus_I1 [geometry] <=> PP1_minus_active [geometry] + PP1_slash_I1 [geometry]
   rate = kf * PP1_slash_PP1_minus_I1 - kb * PP1_minus_active * PP1_slash_I1
   with kf = 1.5e-15 litre second^-1, kb = 0 litre^2 10^-6 mole^-1 second^-1
   Let us assume that the equil in this case is very far over to the right. This is probably safe.
61. PP2B_slash_Ca_minus_bind_minus_CaNAB_minus_Ca2: 2 Ca [geometry] + PP2B_slash_CaNAB_minus_Ca2 [geometry] <=> CaNAB_minus_Ca4 [geometry]
   rate = kf * Ca^2 * PP2B_slash_CaNAB_minus_Ca2 - kb * CaNAB_minus_Ca4
   with kf = 5.39995e-15 litre^3 10^-6 mole^-2 second^-1, kb = 1.5e-15 litre second^-1
   This process is probably much more complicated and involves CaM. However, as I can\'t find detailed info I am bundling this into a single step. Based on Steemer and Klee pg 6863, the Kact is 0.5 uM. kf/kb = 1/(0.5 * 6e5)^2 = 1.11e-11
62. PP2B_slash_Ca_minus_bind_minus_CaNAB: PP2B_slash_CaNAB [geometry] + 2 Ca [geometry] <=> PP2B_slash_CaNAB_minus_Ca2 [geometry]
   rate = kf * PP2B_slash_CaNAB * Ca^2 - kb * PP2B_slash_CaNAB_minus_Ca2
   with kf = 1.50125e-11 litre^3 10^-6 mole^-2 second^-1, kb = 1.5e-15 litre second^-1
   going on the experience with CaM, we put the fast (high affinity) sites first. We only know (Stemmer and Klee) that the affinity is < 70 nM. Assuming 10 nM at first, we get kf = 2.78e-8, kb = 1. Try 20 nM. kf = 7e-9, kb = 1
63. PP2B_slash_CaM_minus_Ca2_minus_bind_minus_CaNAB: CaNAB_minus_Ca4 [geometry] + CaM_minus_TR2_minus_Ca2 [geometry] <=> PP2B_slash_CaMCa2_minus_CANAB [geometry]
   rate = kf * CaNAB_minus_Ca4 * CaM_minus_TR2_minus_Ca2 - kb * PP2B_slash_CaMCa2_minus_CANAB
   with kf = 3.60005e-16 litre^2 10^-6 mole^-1 second^-1, kb = 1.5e-15 litre second^-1
   Disabled. See notes for PP2B7.g
64. PP2B_slash_CaMCa3_minus_bind_minus_CaNAB: CaM_minus_Ca3 [geometry] + CaNAB_minus_Ca4 [geometry] <=> PP2B_slash_CaMCa3_minus_CaNAB [geometry]
   rate = kf * CaM_minus_Ca3 * CaNAB_minus_Ca4 - kb * PP2B_slash_CaMCa3_minus_CaNAB
   with kf = 3.35705e-15 litre^2 10^-6 mole^-1 second^-1, kb = 1.5e-15 litre second^-1
65. PP2B_slash_CaMCa4_minus_bind_minus_CaNAB: CaM_minus_Ca4 [geometry] + CaNAB_minus_Ca4 [geometry] <=> PP2B_slash_CaMCa4_minus_CaNAB [geometry]
   rate = kf * CaM_minus_Ca4 * CaNAB_minus_Ca4 - kb * PP2B_slash_CaMCa4_minus_CaNAB
   with kf = 9.00004e-13 litre^2 10^-6 mole^-1 second^-1, kb = 1.5e-15 litre second^-1
66. PKA_slash_cAMP_minus_bind_minus_site_minus_B1: PKA_slash_R2C2 [geometry] + cAMP [geometry] <=> PKA_slash_R2C2_minus_cAMP [geometry]
   rate = kf * PKA_slash_R2C2 * cAMP - kb * PKA_slash_R2C2_minus_cAMP
   with kf = 8.1e-14 litre^2 10^-6 mole^-1 second^-1, kb = 4.95e-14 litre second^-1
   Hasler et al FASEB J 6:2734-2741 1992 say Kd =1e-7M for type II, 5.6e-8 M for type I. Take mean which comes to 2e-13 #/cell Smith et al PNAS USA 78:3 1591-1595 1981 have better data. First kf/kb=2.1e7/M = 3.5e-5 (#/cell). Ogreid and Doskeland Febs Lett 129:2 287-292 1981 have figs suggesting time course of complete assoc is < 1 min.
67. PKA_slash_cAMP_minus_bind_minus_site_minus_B2: PKA_slash_R2C2_minus_cAMP [geometry] + cAMP [geometry] <=> PKA_slash_R2C2_minus_cAMP2 [geometry]
   rate = kf * PKA_slash_R2C2_minus_cAMP * cAMP - kb * PKA_slash_R2C2_minus_cAMP2
   with kf = 8.1e-14 litre^2 10^-6 mole^-1 second^-1, kb = 4.95e-14 litre second^-1
   For now let us set this to the same Km (1e-7M) as site B. This gives kf/kb = .7e-7M * 1e6 / (6e5^2) : 1/(6e5^2) = 2e-13:2.77e-12 Smith et al have better values. They say that this is cooperative, so the consts are now kf/kb =8.3e-4
68. PKA_slash_cAMP_minus_bind_minus_site_minus_A1: PKA_slash_R2C2_minus_cAMP2 [geometry] + cAMP [geometry] <=> PKA_slash_R2C2_minus_cAMP3 [geometry]
   rate = kf * PKA_slash_R2C2_minus_cAMP2 * cAMP - kb * PKA_slash_R2C2_minus_cAMP3
   with kf = 1.125e-13 litre^2 10^-6 mole^-1 second^-1, kb = 1.65e-13 litre second^-1
69. PKA_slash_cAMP_minus_bind_minus_site_minus_A2: cAMP [geometry] + PKA_slash_R2C2_minus_cAMP3 [geometry] <=> PKA_slash_R2C2_minus_cAMP4 [geometry]
   rate = kf * cAMP * PKA_slash_R2C2_minus_cAMP3 - kb * PKA_slash_R2C2_minus_cAMP4
   with kf = 1.125e-13 litre^2 10^-6 mole^-1 second^-1, kb = 4.875e-14 litre second^-1
70. PKA_slash_Release_minus_C1: PKA_slash_R2C2_minus_cAMP4 [geometry] <=> PKA_minus_active [geometry] + PKA_slash_R2C_minus_cAMP4 [geometry]
   rate = kf * PKA_slash_R2C2_minus_cAMP4 - kb * PKA_minus_active * PKA_slash_R2C_minus_cAMP4
   with kf = 9e-14 litre second^-1, kb = 2.7e-14 litre^2 10^-6 mole^-1 second^-1
   This has to be fast, as the activation of PKA by cAMP is also fast. kf was 10
71. PKA_slash_Release_minus_C2: PKA_slash_R2C_minus_cAMP4 [geometry] <=> PKA_minus_active [geometry] + PKA_slash_R2_minus_cAMP4 [geometry]
   rate = kf * PKA_slash_R2C_minus_cAMP4 - kb * PKA_minus_active * PKA_slash_R2_minus_cAMP4
   with kf = 9e-14 litre second^-1, kb = 2.7e-14 litre^2 10^-6 mole^-1 second^-1
72. PKA_slash_inhib_minus_PKA: PKA_minus_active [geometry] + PKA_slash_PKA_minus_inhibitor [geometry] <=> PKA_slash_inhibited_minus_PKA [geometry]
   rate = kf * PKA_minus_active * PKA_slash_PKA_minus_inhibitor - kb * PKA_slash_inhibited_minus_PKA
   with kf = 9.00005e-14 litre^2 10^-6 mole^-1 second^-1, kb = 1.5e-15 litre second^-1
   This has to be set to zero for matching the expts in vitro. In vivo we need to consider the inhibition though. kf = 1e-5 kb = 1
73. AC_slash_CaM_minus_bind_minus_AC1: CaM_minus_Ca4 [geometry] + AC_slash_AC1 [geometry] <=> AC_slash_AC1_minus_CaM [geometry]
   rate = kf * CaM_minus_Ca4 * AC_slash_AC1 - kb * AC_slash_AC1_minus_CaM
   with kf = 7.49993e-14 litre^2 10^-6 mole^-1 second^-1, kb = 1.5e-15 litre second^-1
   Half-max at 20 nM CaM (Tang et al JBC 266:13 8595-8603 1991 kb/kf = 20 nM = 12000 #/cell so kf = kb/12000 = kb * 8.333e-5
74. AC_slash_dephosph_minus_AC2: AC_slash_AC2_star_ [geometry] <=> AC_slash_AC2 [geometry]
   rate = kf * AC_slash_AC2_star_ - kb * AC_slash_AC2
   with kf = 1.5e-16 litre second^-1, kb = 0 litre second^-1
   Random rate.
75. AC_slash_Gs_minus_bind_minus_AC2: AC_slash_AC2 [geometry] + Gs_minus_alpha [geometry] <=> AC_slash_AC2_minus_Gs [geometry]
   rate = kf * AC_slash_AC2 * Gs_minus_alpha - kb * AC_slash_AC2_minus_Gs
   with kf = 7.49993e-13 litre^2 10^-6 mole^-1 second^-1, kb = 1.5e-15 litre second^-1
   Half-max at around 3nM = kb/kf from fig 5 in Feinstein et al PNAS USA 88 10173-10177 1991 kf = kb/1800 = 5.56e-4 kb Ofer\'s thesis data indicates it is more like 2 nM. kf = kb/1200 = 8.33e-4
76. AC_slash_Gs_minus_bind_minus_AC1: Gs_minus_alpha [geometry] + AC_slash_AC1 [geometry] <=> AC_slash_AC1_minus_Gs [geometry]
   rate = kf * Gs_minus_alpha * AC_slash_AC1 - kb * AC_slash_AC1_minus_Gs
   with kf = 1.89e-13 litre^2 10^-6 mole^-1 second^-1, kb = 1.5e-15 litre second^-1
   Half-max 8nM from Tang et al JBC266:13 8595-8603 kb/kf = 8 nM = 4800#/cell so kf = kb * 2.08e-4
77. AC_slash_Gs_minus_bind_minus_AC2_star_: Gs_minus_alpha [geometry] + AC_slash_AC2_star_ [geometry] <=> AC_slash_AC2_star__minus_Gs [geometry]
   rate = kf * Gs_minus_alpha * AC_slash_AC2_star_ - kb * AC_slash_AC2_star__minus_Gs
   with kf = 1.24992e-12 litre^2 10^-6 mole^-1 second^-1, kb = 1.5e-15 litre second^-1
   kb/kf = 1.2 nM so kf = kb/720 = 1.3888 * kb.
78. AC_slash_dephosph_minus_PDE: AC_slash_cAMP_minus_PDE_star_ [geometry] <=> AC_slash_cAMP_minus_PDE [geometry]
   rate = kf * AC_slash_cAMP_minus_PDE_star_ - kb * AC_slash_cAMP_minus_PDE
   with kf = 1.5e-16 litre second^-1, kb = 0 litre second^-1
   The rates for this are poorly constrained. In adipocytes (probably a different PDE) the dephosphorylation is complete within 15 min, but there are no intermediate time points so it could be much faster. Identity of phosphatase etc is still unknown.
79. AC_slash_CaM_bind_PDE1: AC_slash_PDE1 [geometry] + CaM_minus_Ca4 [geometry] <=> AC_slash_CaM_dot_PDE1 [geometry]
   rate = kf * AC_slash_PDE1 * CaM_minus_Ca4 - kb * AC_slash_CaM_dot_PDE1
   with kf = 1.08e-12 litre^2 10^-6 mole^-1 second^-1, kb = 7.5e-15 litre second^-1
   For olf epi PDE1, affinity is 7 nM. Assume same for brain. Reaction should be pretty fast. Assume kb = 5/sec. Then kf = 5 / (0.007 * 6e5) = 1.2e-3
80. Ras_minus_act_minus_unphosph_minus_raf: MAPK_slash_craf_minus_1 [geometry] + Ras_slash_GTP_minus_Ras [geometry] <=> MAPK_slash_Raf_minus_GTP_minus_Ras [geometry]
   rate = kf * MAPK_slash_craf_minus_1 * Ras_slash_GTP_minus_Ras - kb * MAPK_slash_Raf_minus_GTP_minus_Ras
   with kf = 9.00004e-15 litre^2 10^-6 mole^-1 second^-1, kb = 1.5e-15 litre second^-1
   18 May 2003. This reaction is here to provide basal activity for MAPK as well as the potential for direct EGF stimulus without PKC activation. Based on model from FB/fb28c.g: the model used for MKP-1 turnover. The rates there were constrained by basal activity values.
81. Ca_stoch: Ca_input [geometry] <=> Ca [geometry]
   rate = kf * Ca_input - kb * Ca
   with kf = 1.5e-13 litre second^-1, kb = 1.5e-13 litre second^-1
82. PKC_minus_active_slash_PKC_minus_act_minus_raf_1: MAPK_slash_craf_minus_1 [geometry] + PKC_minus_active [geometry] <=> PKC_minus_active_slash_PKC_minus_act_minus_raf_slash_PKC_minus_act_minus_raf_cplx [geometry]
   rate = k1 * MAPK_slash_craf_minus_1 * PKC_minus_active - k2 * PKC_minus_active_slash_PKC_minus_act_minus_raf_slash_PKC_minus_act_minus_raf_cplx
   with k1 = 4.49996e-16 litre^2 10^-6 mole^-1 second^-1, k2 = 2.4e-14 litre second^-1
   Rate consts from Chen et al Biochem 32, 1032 (1993) k3 = k2 = 4 k1 = 9e-5 recalculated gives 1.666e-5, which is not very different. Looks like k3 is rate-limiting in this case: there is a huge amount of craf locked up in the enz complex. Let us assume a 10x higher Km, ie, lower affinity. k1 drops by 10x. Also changed k2 to 4x k3. Lowerd k1 to 1e-6 to balance 10X DAG sensitivity of PKC
83. PKC_minus_active_slash_PKC_minus_act_minus_raf_2: PKC_minus_active_slash_PKC_minus_act_minus_raf_slash_PKC_minus_act_minus_raf_cplx [geometry] => MAPK_slash_craf_minus_1_star_ [geometry] + PKC_minus_active [geometry]
   rate = k3 * PKC_minus_active_slash_PKC_minus_act_minus_raf_slash_PKC_minus_act_minus_raf_cplx
   with k3 = 6e-15 litre second^-1
84. PKC_minus_active_slash_PKC_minus_inact_minus_GAP_1: Ras_slash_GAP [geometry] + PKC_minus_active [geometry] <=> PKC_minus_active_slash_PKC_minus_inact_minus_GAP_slash_PKC_minus_inact_minus_GAP_cplx [geometry]
   rate = k1 * Ras_slash_GAP * PKC_minus_active - k2 * PKC_minus_active_slash_PKC_minus_inact_minus_GAP_slash_PKC_minus_inact_minus_GAP_cplx
   with k1 = 9.00004e-15 litre^2 10^-6 mole^-1 second^-1, k2 = 2.4e-14 litre second^-1
   Rate consts copied from PCK-act-raf This reaction inactivates GAP. The idea is from the Boguski and McCormick review.
85. PKC_minus_active_slash_PKC_minus_inact_minus_GAP_2: PKC_minus_active_slash_PKC_minus_inact_minus_GAP_slash_PKC_minus_inact_minus_GAP_cplx [geometry] => Ras_slash_GAP_star_ [geometry] + PKC_minus_active [geometry]
   rate = k3 * PKC_minus_active_slash_PKC_minus_inact_minus_GAP_slash_PKC_minus_inact_minus_GAP_cplx
   with k3 = 6e-15 litre second^-1
86. PKC_minus_active_slash_PKC_minus_act_minus_GEF_1: Ras_slash_inact_minus_GEF [geometry] + PKC_minus_active [geometry] <=> PKC_minus_active_slash_PKC_minus_act_minus_GEF_slash_PKC_minus_act_minus_GEF_cplx [geometry]
   rate = k1 * Ras_slash_inact_minus_GEF * PKC_minus_active - k2 * PKC_minus_active_slash_PKC_minus_act_minus_GEF_slash_PKC_minus_act_minus_GEF_cplx
   with k1 = 9.00004e-15 litre^2 10^-6 mole^-1 second^-1, k2 = 2.4e-14 litre second^-1
   Rate consts from PKC-act-raf. This reaction activates GEF. It can lead to at least 2X stim of ras, and a 2X stim of MAPK over and above that obtained via direct phosph of c-raf. Note that it is a push-pull reaction, and there is also a contribution through the phosphorylation and inactivation of GAPs. The original PKC-act-raf rate consts are too fast. We lower K1 by 10 X
87. PKC_minus_active_slash_PKC_minus_act_minus_GEF_2: PKC_minus_active_slash_PKC_minus_act_minus_GEF_slash_PKC_minus_act_minus_GEF_cplx [geometry] => Ras_slash_GEF_star_ [geometry] + PKC_minus_active [geometry]
   rate = k3 * PKC_minus_active_slash_PKC_minus_act_minus_GEF_slash_PKC_minus_act_minus_GEF_cplx
   with k3 = 6e-15 litre second^-1
88. PKC_minus_active_slash_PKC_minus_phosph_minus_neurogranin_1: CaM_slash_neurogranin [geometry] + PKC_minus_active [geometry] <=> PKC_minus_active_slash_PKC_minus_phosph_minus_neurogranin_slash_PKC_minus_phosph_minus_neurogranin_cplx [geometry]
   rate = k1 * CaM_slash_neurogranin * PKC_minus_active - k2 * PKC_minus_active_slash_PKC_minus_phosph_minus_neurogranin_slash_PKC_minus_phosph_minus_neurogranin_cplx
   with k1 = 1.52995e-16 litre^2 10^-6 mole^-1 second^-1, k2 = 3.51e-15 litre second^-1
   Rates from Huang et al ABB 305:2 570-580 1993